4,5-dihydro-4-hydroxy-5-S-glutathionyl-benzo[a]pyrene glutathione-lyase (epoxide-forming)
KEGG reaction R07083

Equation
Benzo[a]pyrene-4,5-oxide + Glutathione <=> 4,5-Dihydro-4-hydroxy-5-S-glutathionyl-benzo[a]pyrene

Compounds
  Glutathione (C00051, C10H17N3O6S)
  Benzo[a]pyrene-4,5-oxide (C14851, C20H12O)
  4,5-Dihydro-4-hydroxy-5-S-glutathionyl-benzo[a]pyrene (C14855, C30H29N3O7S)

Substrate-product pairs
  Glutathione / 4,5-Dihydro-4-hydroxy-5-S-glutathionyl-benzo[a]pyrene (RC01704)
  Benzo[a]pyrene-4,5-oxide / 4,5-Dihydro-4-hydroxy-5-S-glutathionyl-benzo[a]pyrene (RC01759)

Pathways
  Metabolism of xenobiotics by cytochrome P450 (map00980)

Enzymes
  glutathione transferase (EC 2.5.1.18)

Orthologs
  glutathione S-transferase (GST, gst, K00799): human GSTO2, GSTA5, GSTT4, GSTA1, GSTA2, GSTA3, GSTA4, GSTM1, GSTM2, GSTM3, GSTM4, GSTM5, GSTP1, GSTT1, GSTT2, MGST1, MGST2, MGST3, GSTT2B, GSTO1; budding yeast GTT1, URE2; Arabidopsis GSTF7, GSTF6, GSTF5, GSTF4, GSTU18, ERD9, GSTU24, GSTU25, GSTU26, GSTU13, GSTU14, GSTF14, GSTU28, GSTU15, GSTU16, AT1G65820, GSTU12, GSTU11, GSTU10, GSTU23, GSTU22, GSTU21, GSTU20, GSTU19, GSTF3, GSTU7, GSTU6, GSTU5, GSTU4, GSTU3, GSTU2, GSTU1, GSTF9, GSTF10, GSTF8, GSTF11, GSTU8, GSTU27, GSTL2, ATGSTF13, GSTF2, GSTL1, GSTL3, GSTF12, GSTT1, GSTT3, GSTT2, GSTU9; E. coli gstB, gstA, yfcF
  prostaglandin-H2 D-isomerase / glutathione transferase (HPGDS, K04097): human HPGDS
  glutathione S-transferase kappa 1 (GSTK1, K13299): human GSTK1
  glutathione S-transferase P (GSTP, K23790): human GSTP1

Comment
  glutathione S-transferase
